Organism: Chlamydia caviae (strain ATCC VR-813 / DSM 19441 / 03DC25 / GPIC) (Chlamydophila caviae)

Sub-pathway: chorismate from D-erythrose 4-phosphate and phosphoenolpyruvate
Step 2 of 7: 3-dehydroquinate synthase, gene aroB (CCA_00726), UniProt Q822F7, EC 4.2.3.4
  7-phospho-2-dehydro-3-deoxy-D-arabino-heptonate = 3-dehydroquinate + phosphate [RHEA:21968]
  Cofactors: NAD(+), Co(2+), Zn(2+)
  Location: Cytoplasm
  Function: Catalyzes the conversion of 3-deoxy-D-arabino-heptulosonate 7-phosphate (DAHP) to dehydroquinate (DHQ).
  Evidence for the pathway: by similarity
Step 6 of 7: 3-phosphoshikimate 1-carboxyvinyltransferase, gene aroA (CCA_00723), UniProt Q822G0, EC 2.5.1.19
  3-phosphoshikimate + phosphoenolpyruvate => 5-O-(1-carboxyvinyl)-3-phosphoshikimate + phosphate [RHEA:21256]
  Location: Cytoplasm
  Function: Catalyzes the transfer of the enolpyruvyl moiety of phosphoenolpyruvate (PEP) to the 5-hydroxyl of shikimate-3-phosphate (S3P) to produce enolpyruvyl shikimate-3-phosphate and inorganic phosphate.
  Evidence for the pathway: by sequence model
Step 7 of 7: Chorismate synthase, gene aroC (CCA_00725), UniProt Q822F8, EC 4.2.3.5
  5-O-(1-carboxyvinyl)-3-phosphoshikimate = chorismate + phosphate [RHEA:21020]
  Cofactors: FMNH2
  Evidence for the pathway: by sequence model

Pathway: chorismate biosynthesis (metabolic intermediate biosynthesis) in Chlamydia caviae (strain ATCC VR-813 / DSM 19441 / 03DC25 / GPIC) (Chlamydophila caviae).
